Pathway figure: Mechanisms responsible for ETR (endocrine therapy resistance) progression
Paper: The Central Contributions of Breast Cancer Stem Cells in Developing Resistance to Endocrine Therapy in Estrogen Receptor (ER)-Positive Breast Cancer. David Rodriguez, et al. Cancers (Basel). 2019 Jul;11(7):1028. PMC6678134, F3
Automatic matches of the figure's words to Homo sapiens gene names (unchecked): SHH, BCS1L, IHH, WNT7B, WNT5A, DHH, WNT7A, NOTCH4, WNT8A, WNT6, NOTCH3, WNT2, WNT3, NOTCH1, WNT1, WNT10B, WNT11, WNT5B, WNT8B, WNT3A, WNT9A, WNT16, NOTCH2, WNT10A, WNT2B, WNT4, WNT9B

Caption: Mechanisms responsible for ETR (endocrine therapy resistance) progression. ER+ve breast cancers are treated with hormone therapy (HT) (A). (B) The treatment results in surviving cells harboring elevations in ER signaling, growth factor receptor (GFR)-PI3K-AKT-mTOR, NOTCH, or other pathways. The GFR-PI3K-AKT-mTOR pathway inhibits the ER and NOTCH signaling. (C) These pathways (B) drive the progression of tumors with resistance to endocrine therapy (ETR).
